# Transposon Ty1-OL Gag-Pol polyprotein (TY1B-OL, YOL103W-B, UniProt Q12273); also called Gag-Pol-p199, TY1A-TY1B, Transposon Ty1 TYA-TYB polyprotein, p190, Capsid protein, CA, Gag-p45, p54, Ty1 protease, PR, Pol-p20, p23, Integrase, IN, Pol-p71, p84, p90, Reverse transcriptase/ribonuclease H, RT, RT-RH, Pol-p63, p60

Organism: Saccharomyces cerevisiae S288C
EC: 3.4.23.-, 2.7.7.49, 2.7.7.7, 3.1.26.4
Location: Cytoplasm. Nucleus
General function: Involved in DNA binding
Specific function: Integrase (IN) targets the VLP to the nucleus, where a subparticle preintegration complex (PIC) containing at least integrase and the newly synthesized dsDNA copy of the retrotransposon must transit the nuclear membrane. Once in the nucleus, integrase performs the integration of the dsDNA into the host genome

## Pathways
Pyrimidine metabolism (PW002469); Purine metabolism (ec00230); Pyrimidine metabolism (ec00240)

## Metabolites
Myoinositol; Pyrophosphate; hydron; water

## Gene Ontology
Component: cell part; intracellular part; cytoplasm
Function: binding; hydrolase activity; nucleic acid binding; RNA binding; DNA binding; peptidase activity; peptidase activity, acting on L-amino acid peptides; catalytic activity; endopeptidase activity; aspartic-type endopeptidase activity
Process: DNA integration; cellular macromolecule metabolic process; DNA metabolic process; protein metabolic process; metabolic process; macromolecule metabolic process; proteolysis

## References
PMID 7502582, PMID 9169874, PMID 9582191, PMID 16093660, PMID 16093680